1-Methylnaphthalene: biotransformation pathway (enviPath, EAWAG-BBD)

This pathway shows the aerobic degradation of 1-Methylnaphthalene by Pseudomonas putida CSV86. 1-Methylnaphthalene is a bicyclic aromatic hydrocarbon which is found in crude oil and other petroleum products and appears in the environment as a pollutant. The degradation of polycyclic aromatic hydrocarbons (PAHs) like 1-Methylnaphthalene is of great interest because many of these PAHs are known human carcinogens. A soil isolate, Pseudomonas putida CSV86 is able to grow using 1-and 2-Methylnaphthalene as the sole sources of carbon and energy (Mahajan et al., 1994). The organism degrades 1-methylnaphthalene by two pathways: In the first, an aromatic ring hydroxylation pathway, the unsubstituted ring of methylnaphthalene is doubly hydroxylated yielding cis-1,2-dihydroxy-1,2-dihydro-8-methylnaphthalene, which is further oxidized to methyl salicylate and methyl catechol and enters into TCA cycle. In the second, a detoxification pathway, the methyl group is hydroxylated to form 1-hydroxymethylnaphthalene which is further oxidized to 1-naphthoic acid and excreted into the medium as a dead end product as organism P. putida CSV86 failed to grow on 1-naphthoic acid as a sole source of carbon and energy (Mahajan et al., 1994). Other organisms able to degrade 1-Methylnaphthalene include Marinobacter sp. NCE312, Neptunomonas naphthovorans, and the fungus Cunninghamella elegans. Naphthalene dioxygenase, an enzyme in this pathway, is used in a biotechnological process to synthesize the blue jean dye indigo. This versatile enzyme has many other catalytic abilities, which are documented in a table of the Reactions of Naphthalene 1,2-dioxygenase.